Baicalin Modulates Inflammatory Response of Macrophages Activated by LPS via Calcium-CHOP Pathway
Baicalin Modulates Inflammatory Response of Macrophages Activated by LPS via Calcium-CHOP Pathway. Hyo-Jin An, et al. Cells. 2022 Oct;11(19):3076. PMC9563021, F7

Proposed mechanisms underlying the inhibitory effect of baicalin in LPS-activated RAW 264.7 macrophages via the calcium-CHOP pathway rather than the NF-κB pathway.

Automatic matches of the figure's words to Homo sapiens gene names (unchecked): PTGS2, NOS2, STAT1, FAS
